Organism: Homo sapiens
Source: miRTarBase
Content: experimentally tested microRNA to target interactions; genes are those of the organism named

Weak evidence from HITS-CLIP, PMID 19536157 (5):
- SNN (stannin)
- TGFBRAP1 (transforming growth factor beta receptor associated protein 1)
- HRNR (hornerin)
- BCLAF3 (BCLAF1 and THRAP3 family member 3)
- INSYN2B (inhibitory synaptic factor family member 2B)

Weak evidence from HITS-CLIP, PMID 23313552 (5):
SLC6A5, ZFHX3, PAPOLG, MXD1, SLC2A11

Weak evidence from HITS-CLIP, PMID 23824327 (11):
- COL9A2 (collagen type IX alpha 2 chain)
- ZNF274 (zinc finger protein 274)
- TMEM59 (transmembrane protein 59)
- KIAA1549L (KIAA1549 like)
- RANGAP1 (Ran GTPase activating protein 1)
- CTBP2 (C-terminal binding protein 2)
- SLC25A4 (solute carrier family 25 member 4)
- CISD3 (CDGSH iron sulfur domain 3)
- ARHGAP1 (Rho GTPase activating protein 1)
- DAAM2 (dishevelled associated activator of morphogenesis 2)
- DYRK4 (dual specificity tyrosine phosphorylation regulated kinase 4)

Weak evidence from PAR-CLIP, HITS-CLIP, PMID 21572407 (1):
- OSBPL9 (oxysterol binding protein like 9)

Weak evidence from PAR-CLIP, PMID 20371350 (5):
- CLIP4 (CAP-Gly domain containing linker protein family member 4)
- EIF4EBP1 (eukaryotic translation initiation factor 4E binding protein 1)
- AKAP17A (A-kinase anchoring protein 17A)
- GPBP1L1 (GC-rich promoter binding protein 1 like 1)
- FZR1 (fizzy and cell division cycle 20 related 1)

Weak evidence from PAR-CLIP, PMID 21572407 (3):
LUC7L, RAB23, FCF1

Weak evidence from PAR-CLIP, PMID 22012620 (4):
U2SURP, SALL1, MAP1B, NKIRAS2

Weak evidence from PAR-CLIP, PMID 22100165 (1):
- PACS1 (phosphofurin acidic cluster sorting protein 1)

Weak evidence from PAR-CLIP, PMID 22291592 (2):
FAM89A, PDIK1L

Weak evidence from PAR-CLIP, PMID 23446348 (3):
NUFIP2 RPL9 TMED7

Weak evidence from PAR-CLIP, PMID 23592263 (5):
FNDC3A, M6PR, SLC27A1, SLC38A2, UHMK1

Weak evidence from PAR-CLIP, PMID 24398324 (1):
- BTG2 (BTG anti-proliferation factor 2)

Weak evidence from PAR-CLIP, PMID 26701625 (11):
BCL2L1, CALM3, COL18A1, GRK2, LUZP1, MAP2K7, SLC7A5, TEX261, WDR82, ZC3H7B, ZNF835

Weak evidence from PAR-CLIP, PMID 27292025 (2):
- PLA2G4A (phospholipase A2 group IVA)
- USP47 (ubiquitin specific peptidase 47)

microRNA: hsa-miR-4711-5p
